Ortholog: serine/threonine kinase 38
KEGG ortholog K08790
Symbol: STK38, NDR
EC: 2.7.11.1

Functional classification:
* KEGG Orthology (KO) > Brite Hierarchies > Protein families: metabolism > Protein kinases
* Enzymes > 2. Transferases > 2.7  Transferring phosphorus-containing groups > 2.7.11  Protein-serine/threonine kinases > 2.7.11.1  non-specific serine/threonine protein kinase
* Protein kinases > Serine/threonine kinases: AGC group > NDR family

Genes in model organisms:
* Homo sapiens (human): STK38, STK38L
* Mus musculus (house mouse): Stk38, Stk38l
* Drosophila melanogaster (fruit fly): trc
* Caenorhabditis elegans (nematode): sax-1
* Arabidopsis thaliana (thale cress): AT1G03920, AT2G19400, AT2G20470, AT3G23310, AT4G14350, AT4G33080, AT5G09890
* Rattus norvegicus (rat): Stk38, Stk38l
* Danio rerio (zebrafish): stk38b, stk38l, stk38a
* Oryza sativa japonica (Japanese rice): 4325661, 4339288, 4348888

References:
* Millward T et al. Molecular cloning and characterization of a conserved nuclear serine(threonine) protein kinase. Proc Natl Acad Sci U S A 92:5022-6 (1995) PMID:7761441
